MNXR130817: D-stereospecific aminopeptidase

Reaction: D-alanine (MNXM1105731) + 4-nitroaniline (MNXM2087) = D-Alanine-p-nitroanilide (MNXM167531) + H2O (WATER)
Mass and charge balanced.
Compounds:
- D-alanine (MNXM1105731; chebi:57416), C3H7NO2, charge 0, SMILES C[C@@H]([NH3+])C(=O)[O-]
- 4-nitroaniline (MNXM2087; chebi:17064), C6H6N2O2, charge 0, SMILES NC1=CC=C([N+](=O)[O-])C=C1
- D-Alanine-p-nitroanilide (MNXM167531; sabiorkM:27019), C9H11N3O3, charge 0, SMILES C[C@@H](N)C(=O)NC1=CC=C([N+](=O)[O-])C=C1
- H2O (WATER; mnx:WATER), H2O, charge 0, SMILES [H]O[H]
EC numbers: 3.4.11.19 (D-stereospecific aminopeptidase)

The same reaction in each source database:
- SABIO-RK 11816: H2O + D-Alanine-p-nitroanilide = D-Alanine + 4-Nitroaniline
